Endochondral ossification
Organism: Mus musculus. WikiPathways WP1270.
This pathway was inferred from Homo sapiens pathway WP474(r29737)] with a 94% conversion rate.
Classified as: regulatory pathway

Endochondral ossification is the process by which the embryonic cartilaginous model of most bones contributes to longitudinal growth and is gradually replaced by bone. During endochondral ossification, chondrocytes proliferate, undergo hypertrophy and die; the cartilage extracellular matrix they construct is then invaded by blood vessels, osteoclasts, bone marrow cells and osteoblasts, the last of which deposit bone on remnants of cartilage matrix. The sequential changes in chondrocyte behaviour are tightly regulated by both systemic factors and locally secreted factors, which act on receptors to effect intracellular signalling and activation of chondrocyte-selective transcription factors. Systemic factors that regulate the behaviour of chondrocytes in growth cartilage include growth hormone and thyroid hormone, and the local secreted factors include Indian hedgehog, parathyroid hormone-related peptide, fibroblast growth factors and components of the cartilage extracellular matrix. Transcription factors that play critical roles in regulation of chondrocyte gene expression under the control of these extracellular factors include Runx2, Sox9 and MEF2C. The invasion of cartilage matrix by the ossification front is dependent on its resorption by members of the matrix metalloproteinase family, as well as the presence of blood vessels and bone-resorbing osteoclast (Mackie et al.)

How the pathway is wired (the order is not curated; it follows the arrows of the diagram):
1. Fgf18 -> Fgfr3
2. Fgf18 -> Vegfa
3. Fgfr3 -> Stat1
4. Stat1 -> Hypertrophy
5. Stat1 -| Proliferation
6. Hypertrophy -| Col2a1
7. Hypertrophy -> Ihh (dashed line)
8. Hypertrophy -> Col10a1
9. Col2a1 -> Hypertrophy
10. Col2a1 -> Mmp13
11. Col2a1 -> Ddr2
12. Col2a1 -> degradation (with (Mmp13, Mmp9))
13. Ihh -> Proliferation
14. Ihh <-> BMPs
15. Ihh -> Osteoblastic differentiation
16. Ihh -> Ptch1
17. Ihh -> Tgfb2
18. BMPs -| Fgf2
19. Fgf2 -| Proliferation
20. Fgf2 -| Ihh
21. Fgf2 -| Pth1r
22. Pth1r -| Hypertrophy
23. Pth1r -> Proliferation
24. Ptch1 -| Gli3
25. Ptch1 -> Tgfb2
26. Gli3 -> Hypertrophy (dashed line)
27. Gli3 -| Proliferation
28. Gli3 -| Pthlh (dashed line)
29. Pthlh -> Sox9
30. Pthlh -> Pth1r
31. Pthlh -> Nkx3-2
32. Sox9 -| Hypertrophy
33. Sox9 -> Proliferation
34. Sox9 -> Col2a1
35. Sox9 -| Runx2
36. Sox9 -> Sox6
37. Sox9 -> Sox5
38. Runx2 -> Hypertrophy
39. Runx2 -> Ihh
40. Runx2 -> Col10a1
41. Col10a1 -> Ddr2
42. Sox6 -| Full differentiation
43. Sox5 -| Full differentiation
44. Nkx3-2 -| Runx2
45. Tgfb2 -> Pthlh
46. Tgfb2 -| Scin
47. Scin -> Hypertrophy
48. Vegfa -> Vascular invastion
49. Growth hormone -> Ghr
50. Ghr -> Igf1
51. Igf1 -> Igf1r
52. Igf1r -> Hypertrophy (dashed line)
53. Igf1r -> Proliferation
54. Frzb -| WNT signaling canonical / non-canonical
55. WNT signaling canonical / non-canonical is linked to Hypertrophy
56. WNT signaling canonical / non-canonical is linked to Proliferation
57. Thra -> Igf1
58. Thra -> Igf1r
59. Thra -> Akt1
60. Thra -> Stat5b
61. TNAP -> Mineralisation
62. TNAP -> Hypertrophy
63. Runx2 -> Vegfa
64. Cst10 (Cst5) -| Enpp1
65. Cst10 (Cst5) -> Dying
66. Cst10 (Cst5) -> Hypertrophy
67. Enpp1 -| Mineralisation
68. Bmp6 is linked to Hypertrophy (Direction of effect unclear)
69. Bmp6 -> Proliferation (dashed line)
70. Igf2 -> Igf1r
71. Kif3a -| Hypertrophy
72. Ift88 -> Hypertrophy
73. Triiodothyronine -> Thra
74. Triiodothyronine -> Dying
75. Thra -> Fgfr3
76. Thra -> Hypertrophy
77. Thyroid hormone -> Thra
78. Bmp7 -> Proliferation
79. Acan -> degradation (with (Mmp13, Mmp9), (Adamts5, Adamts1, Adamts4))
80. Gs -> cAMP
81. cAMP -> Prkaca
82. Prkaca -> Sox9
83. integrins is linked to Col2a1
84. integrins is linked to Col10a1
85. Pth -> Pth1r
86. Pth -| Runx2
87. Thyroid hormone -| Pth1r
88. Chst11 -> Tgfb1 (dashed line)
89. Tgfb1 -> Dying
90. Tgfb1 -| Hypertrophy
91. Tgfb1 -> Pthlh
92. Mef2c -> Col10a1
93. Mef2c -> Runx2
94. Oxygen -> Runx2
95. Oxygen -> Hdac4
96. Hdac4 -| Runx2
97. (Runx3, Runx2) -> Full differentiation

Also drawn, without a connecting line: (Spp1, Bmpr1a, Fgfr1, Calm1, Timp3); (Hmgcs1, Mgp); (Alpl, Slc38a2, Tgfb1, Cab39, Ptch1, Serpinh1, Cdkn1c); Ctsl; Plat; Plau

Members (62): Alpl, Spp1, Fgfr3, Mmp13, Acan, Bmpr1a, Ihh, Fgfr1, Igf2, Bmp6, Igf1, Slc38a2, Tgfb1, Cab39, Mef2c, Col2a1, Adamts5, Runx3, Pth, Fgf18, Calm1, Scin, Runx2, Fgf2, Sox6, Ptch1, Enpp1, Prkaca, Kif3a, Chst11, Ctsl, Tgfb2, Akt1, Gli3, Hmgcs1, Vegfa, Mmp9, Serpinh1, Bmp7, Cdkn1c, Sox9, Thra, Stat1, Adamts1, Ghr, Plau, Mgp, Stat5b, Col10a1, Adamts4, Igf1r, Ift88, Ddr2, Nkx3-2, Cst5, Frzb, Plat, Hdac4, Pthlh, Pth1r, Sox5, Timp3

Compounds: Oxygen, Triiodothyronine, Thyroid hormone, cAMP

Diagram labels: Cartilage; Chondrocyte proliferation; Chondrocyte (pre)hypertrophy; Chondrocyte death; Removal of extracellular matrix and invasion by bone cells; Bone; Removal of cartilage matrix; Cathepsins and Calpains
Notes on components:
- Scin: PMID: 17097081
- Ctsl: Taken as homologue to mouse Cathepsin L (Ctsl)
- Cst10 (Cst5): Taken as human homologue of mouse Cst10
- Cst10 (Cst5): PMID: 13679380
References:
- Belluoccio D et al. (2008) A microarray approach for comparative expression profiling of the discrete maturation zones of mouse growth plate cartilage. Biochim Biophys Acta. PMID 18374667
- Mackie EJ et al. (2008) Endochondral ossification: how cartilage is converted into bone in the developing skeleton. Int J Biochem Cell Biol. PMID 17659995